Organism: Homo sapiens
Source: UniProt tissue, tissue

Members (9):
- CEP55, CLCA4, DMBT1, ERO1B, FUT10, GIMAP6, GRHL2, PARVG, PLVAP

Category: Digestive tract